Organism: Arabidopsis thaliana
Source: PlantGSEA

Genes (26):
MAPKKK14, GH3.3, GSTU24, WES1, ACS8, AT1G30700, IOS1, AT5G64120, SAG21, IAGLU, MLO12, WRKY40, AT2G47550, AT5G02760, AT5G39580, AT1G76600, AT1G19020, SERAT2;1, NAC102, CYP81D8, AT2G43620, CP1, AT1G52200, AT4G01870, IAA5,
ACS6

Up- regulated expressed Arabidopsis thaliana (Ws-2) genes _Supplemental Figure 4 that are affected either by C58 or GV3101 at 3 hpi (DatasetsS 1 PubmedID:19794116)

Gene list: LEEA_WS-2_C58-GV3101-AT-3HPI_UP
Agrobacterium tumefaciens causes crown gall disease by transferring and integrating bacterial DNA (T-DNA) into the plant genome. To examine the physiological changes and adaptations during Agrobacterium-induced tumor development, we compared the profiles of salicylic acid (SA), ethylene (ET), jasmonic acid (JA), and auxin (indole-3-acetic acid [IAA]) with changes in the Arabidopsis thaliana transcriptome. Our Data indicate that host responses were much stronger toward the oncogenic strain C58 than to the disarmed strain GV3101 and that auxin acts as a key modulator of the Arabidopsis¨CAgrobacterium interaction. at initiation of infection, elevated levels of IAA and ET were associated with the induction of host genes involved in IAA, but not ET signaling. After T-DNA integration, SA as well as IAA and ET accumulated, but JA did not. This did not correlate with SA-controlled pathogenesis-related gene expression in the host, although high SA levels in mutant plants prevented tumor development, while low levels promoted it. Our Data are consistent with a scenario in which ET and later on SA control virulence of agrobacteria, whereas ET and auxin stimulate neovascularization during tumor formation. We suggest that crosstalk among IAA, ET, and SA balances pathogen defense launched by the host and tumor growth initiated by agrobacteria
Authors: Liming Lai and Xijin Ge
Collection: Literature
